Possible Homo sapiens genes, matched automatically to the figure's text: SQLE, GSK3B, PTEN

Caption: This schematic diagram explains the molecular mechanisms underlying the pro-BCa effects of SQLE. Briefly, SQLE regulates the expression of downstream PTEN/AKT/GSK3β through P53 molecules, thereby promoting BCa proliferation, migration, and invasion and inhibiting apoptosis
Paper: SQLE Knockdown inhibits bladder cancer progression by regulating the PTEN/AKT/GSK3β signaling pathway through P53. Fan Zou, et al. Cancer Cell Int. 2023;23:221. PMC10540347, F10
Pathway figure: SQLE Knockdown inhibits bladder cancer progression by regulating the PTEN/AKT/GSK3B signaling pathway through P53
